MTF1: innate immunity interactions
Curated in InnateDB. Organism: Homo sapiens.

MTF1 physically associates with BRS3 promoter (physical association; BRS3 DNA). chromatin immunoprecipitation assay, epithelial cell of lung, lung, PMID 17355223
MTF1 physically associates with BRS3 promoter (physical association; BRS3 DNA). electrophoretic mobility supershift assay, epithelial cell of lung, lung, PMID 17355223